MNXR142725: CDP Diacylglycerol synthetase (yeast specific)

Reaction: 100 CTP (MNXM1103718) + Phosphatidate (yeast specific) (MNXM2554) = 100 diphosphate (MNXM11) + CDPdiacylglycerol (yeast specific) (MNXM90704)
Not balanced or not checked.

The same reaction in each source database:
- BiGG DASYN_SC (CDP Diacylglycerol synthetase (yeast specific)): Diphosphate + 0.01 CDPdiacylglycerol  yeast specific C4440H7744N300O1500P200 = CTP C9H12N3O14P3 + H+ + 0.01 Phosphatidate  yeast specific C3540H6544O800P100
- BiGG DASYNm_SC (CDP Diacylglycerol synthetase yeast specific mitochondrial): 0.01 CDPdiacylglycerol  yeast specific C4440H7744N300O1500P200 + Diphosphate = CTP C9H12N3O14P3 + H+ + 0.01 Phosphatidate  yeast specific C3540H6544O800P100
